MNXR193739: reaction in the MetaNetX namespace

Reaction: UDP + alpha-D-Gal-(1->4)-beta-D-GlcA-(1->3)-2-O-Ac-alpha-D-Gal-(1->3)-alpha-L-Fuc-(1->4)-3-O-Ac-alpha-L-Fuc-(1->3)-alpha-D-Glc-PP-Und + H(+) = UDP-alpha-D-galactose + beta-D-GlcA-(1->3)-2-O-Ac-alpha-D-Gal-(1->3)-alpha-L-Fuc-(1->4)-3-O-Ac-alpha-L-Fuc-(1->3)-alpha-D-Glc-PP-Und
Mass and charge balanced.
Compounds:
- UDP (MNXM1102128; chebi:58223), C9H11N2O12P2, charge -3, SMILES O=C1C=CN([C@@H]2O[C@H](COP(=O)([O-])OP(=O)([O-])[O-])[C@@H](O)[C@H]2O)C(=O)N1
- alpha-D-Gal-(1->4)-beta-D-GlcA-(1->3)-2-O-Ac-alpha-D-Gal-(1->3)-alpha-L-Fuc-(1->4)-3-O-Ac-alpha-L-Fuc-(1->3)-alpha-D-Glc-PP-Und (MNXM1132787; metacycM:CPD-24197), C95H151O38P2, charge -3, SMILES CC(=O)O[C@H]1[C@@H](O[C@H]2[C@H](O)[C@H](O[C@H]3[C@@H](OC(C)=O)[C@H](O)[C@H](O[C@@H]4[C@@H](O)[C@@H](OP(=O)([O-])OP(=O)([O-])OC/C=C(/C)CC/C=C(/C)CC/C=C(/C)CC/C=C(/C)CC/C=C(/C)CC/C=C(/C)CC/C=C(/C)CC/C=C(/C)CC/C=C(\C)CC/C=C(\C)CCC=C(C)C)O[C@H](CO)[C@H]4O)O[C@H]3C)O[C@@H](C)[C@H]2O)O[C@H](CO)[C@H](O)[C@@H]1O[C@@H]1O[C@H](C(=O)[O-])[C@@H](O[C@H]2O[C@H](CO)[C@H](O)[C@H](O)[C@H]2O)[C@H](O)[C@H]1O
- H(+) (MNXM1; mnx:PROTON), H, charge 1, SMILES [H+]
- UDP-alpha-D-galactose (MNXM1104754; chebi:66914), C15H22N2O17P2, charge -2, SMILES O=C1C=CN([C@@H]2O[C@H](COP(=O)([O-])OP(=O)([O-])O[C@H]3O[C@H](CO)[C@H](O)[C@H](O)[C@H]3O)[C@@H](O)[C@H]2O)C(=O)N1
- beta-D-GlcA-(1->3)-2-O-Ac-alpha-D-Gal-(1->3)-alpha-L-Fuc-(1->4)-3-O-Ac-alpha-L-Fuc-(1->3)-alpha-D-Glc-PP-Und (MNXM1132788; metacycM:CPD-24198), C89H141O33P2, charge -3, SMILES CC(=O)O[C@H]1[C@@H](O[C@H]2[C@H](O)[C@H](O[C@H]3[C@@H](OC(C)=O)[C@H](O)[C@H](O[C@@H]4[C@@H](O)[C@@H](OP(=O)([O-])OP(=O)([O-])OC/C=C(/C)CC/C=C(/C)CC/C=C(/C)CC/C=C(/C)CC/C=C(/C)CC/C=C(/C)CC/C=C(/C)CC/C=C(/C)CC/C=C(\C)CC/C=C(\C)CCC=C(C)C)O[C@H](CO)[C@H]4O)O[C@H]3C)O[C@@H](C)[C@H]2O)O[C@H](CO)[C@H](O)[C@@H]1O[C@@H]1O[C@H](C(=O)[O-])[C@@H](O)[C@H](O)[C@H]1O
EC numbers: 2.4.1

The same reaction in each source database:
- MetaCyc RXN-22215: UDP-alpha-D-galactose + beta-D-GlcA-(1->3)-2-O-Ac-alpha-D-Gal-(1->3)-alpha-L-Fuc-(1->4)-3-O-Ac-alpha-L-Fuc-(1->3)-alpha-D-Glc-PP-Und => alpha-D-Gal-(1->4)-beta-D-GlcA-(1->3)-2-O-Ac-alpha-D-Gal-(1->3)-alpha-L-Fuc-(1->4)-3-O-Ac-alpha-L-Fuc-(1->3)-alpha-D-Glc-PP-Und + UDP + H+
